Pathway figure: Two major acid tolerance mechanisms in L
Paper: Listeria monocytogenes: survival and adaptation in the gastrointestinal tract. Cormac G. M. Gahan, et al. Front Cell Infect Microbiol. 2014;4:9. PMC3913888, Figure 1
Text mining of the figure suggests these Homo sapiens genes: WDTC1, GAD1

Caption: Two major acid tolerance mechanisms in L. monocytogenes. The GAD system is proposed to function through the import of glutamate into the cell (via GadT1 or GadT2) which is converted to GABA via Gad enzymes (GadD1, D2, or D3) in the cytoplasm. The GABA is then thought to be exported from the cell by means of the antiport systems (GadT1/T2). The consumption of protons during the reaction is contributes to the reduction in intracellular hydrogen ion concentration (Cotter et al., ). Karatzas et al. () have recently proposed the existence of an intracellular GADi system that operates in the absence of added glutamate. The ADI system has also been proposed to operate via utilization of intracellular arginine as well as via arginine import (Ryan et al., ). The arginine biosynthetic pathway is shown. Black arrows indicate genes that are upregulated during growth of Listeria in the GI tract of germ-free mice and further upregulated through in situ exposure to Lactobacillus spp. (Archambaud et al., ). In such cases the enzyme is highlighted with an asterisk.
